MNXR158510: Very-Long-Chain (3R)-3-Hydroxyacyl Coenzyme A Dehydratase

Reaction: (3S)-hydroxy-(11Z)-docosenoyl-CoA = (2E,11Z)-docosadienoyl-CoA + H2O
Mass and charge balanced.
Compounds:
- (3S)-hydroxy-(11Z)-docosenoyl-CoA (MNXM744532; chebi:232889), C43H72N7O18P3S, charge -4, SMILES CCCCCCCCCC/C=C\CCCCCCC[C@H](O)CC(=O)SCCNC(=O)CCNC(=O)[C@H](O)C(C)(C)COP(=O)([O-])OP(=O)([O-])OC[C@H]1O[C@@H](N2C=NC3=C2N=CN=C3N)[C@H](O)[C@@H]1OP(=O)([O-])[O-]
- (2E,11Z)-docosadienoyl-CoA (MNXM744592; chebi:232888), C43H70N7O17P3S, charge -4, SMILES CCCCCCCCCC/C=C\CCCCCCC/C=C/C(=O)SCCNC(=O)CCNC(=O)[C@H](O)C(C)(C)COP(=O)([O-])OP(=O)([O-])OC[C@H]1O[C@@H](N2C=NC3=C2N=CN=C3N)[C@H](O)[C@@H]1OP(=O)([O-])[O-]
- H2O (WATER; mnx:WATER), H2O, charge 0, SMILES [H]O[H]

The same reaction in each source database:
- BiGG HMR_2355 (Very-Long-Chain (3R)-3-Hydroxyacyl Coenzyme A Dehydratase): H2O H2O + Trans,Cis-2,11-Docosadienoyl Coenzyme A = 3(S)-Hydroxy-11Cis-Docosenoyl Coenzyme A
